A KEGG ortholog group

Functional classification:
- KEGG Orthology (KO) > Not Included in Pathway or Brite > Unclassified: metabolism > Energy metabolism

Name of this ortholog: cytochrome b-561
KEGG ortholog K15879
Symbol: narC

Cross-references:
- COG: COG1290

References:
- Martinez-Espinosa RM et al. Look on the positive side! The orientation, identification and bioenergetics of 'Archaeal' membrane-bound nitrate reductases. FEMS Microbiol Lett 276:129-39 (2007) PMID:17888006
- Lledo B et al. Respiratory nitrate reductase from haloarchaeon Haloferax mediterranei: biochemical and genetic analysis. Biochim Biophys Acta 1674:50-9 (2004) PMID:15342113
